Pathomechanisms of bone loss in rheumatoid arthritis
Pathomechanisms of bone loss in rheumatoid arthritis. Rajalingham Sakthiswary, et al. Front Med (Lausanne). 2022;9:962969. PMC9428319, F3

The role of the key cytokines in osteoclastogenesis. IL, Interleukin; NF, Tumor Necrosis factor; RANKL, Receptor activator of nuclear factor kappa-B ligand; PICP, propeptides of type I procollagen; PINP, N-terminal propeptides of type I procollagen; CTX 1, carboxy-terminal crosslinked telopeptide of type 1 collagen; NTX 1, amino-terminal crosslinked telopeptide of type 1 collagen; PGE, prostaglandin; MAPK, mitogen-activated protein kinase; DKK1, Dickkopf WNT signaling pathway inhibitor 1; SOST, Sclerostin.

Candidate Homo sapiens genes, from OCR of the figure and alias matching: TH, DKK1, SOST
Candidate Mus musculus genes, from OCR of the figure and alias matching: Th, Om, Dkk1, Sost
